Transport systems of one family in the Transporter Classification Database (Holins).

The Gp37 4 TMS (221 aas) putative holin
  Example: Gp37 of mycobacterial phage PBI1 [Mycobacterial phage]
  Protein: Q19ZD0 - Gp37 - Mycobacterium phage PBI1 - 4 TMS

The Gp44 putative holin of 164 aas and 4 TMSs
  Example: Gp44 of mycobacterial phage Patience [Mycobacterial phage]
  Protein: G1JWF5 - Gp44 - Mycobacterium phage Patience - 4 TMS

Gp28 putative holin of 161 aas and 4 TMSs
  Example: Gp28 of mycobacterial phage Che9c [Mycobacterial phage]
  Protein: Q854W9 - Gp28 - Mycobacterium phage Che9c - 4 TMS

Gp29 putative holin of 160 aas and 4 TMSs
  Example: Gp29 of mycobacterial phage BigNuz [Mycobacterial phage]
  Protein: G1JX44 - Gp29 - Mycobacterium phage BigNuz - 4 TMS

Putative holin of 121 aas and 4 TMSs
  Example: Putative holin of Fischerella sp. JSC11 [Cyanobacteria]
  Protein: G6FZ36 - Putative uncharacterized protein - Fischerella sp. JSC-11 - 4 TMS

Putative holin of 121 aas and 4 TMSs. The holin functions of a homolog of 54% identity to this holin have been well documented for cyanophage PaV-LD from the cyanobacterium, Planktothrix agardhii (Meng et al. 2022).
  Example: Putative holin of Microcoleus vaginatus [Cyanobacteria]
  Protein: F5UH63 - Putative uncharacterized protein - Microcoleus vaginatus FGP-2 - 4 TMS

Putative holin of 121 aas and 4 TMSs
  Example: Putative holin of Anabaena variablis [Cyanobacteria]
  Protein: Q3M4B3 - Putative uncharacterized protein - Anabaena variabilis (strain ATCC 29413 / PCC 7937) - 4 TMS

Putative holin of 121 aas and 4 TMSs
  Example: Putative holin of Burkholderia rhizoxinica [β-Proteobacteria]
  Protein: E5AN59 - Integral membrane protein - Burkholderia rhizoxinica (strain DSM 19002 / CIP 109453 / HKI 454) - 4 TMS

Putative holin of 113 aas and 4 TMSs
  Example: Putative holin of Ralstonia solanacearum [β-Proteobacteria]
  Protein: D8NRI0 - Putative uncharacterized protein - Ralstonia solanacearum CFBP2957 - 4 TMS

Putative holin of 145 aas and 4 TMSs
  Example: Putative holin of Opititus terrae [Verucomicrobia]
  Protein: B1ZV22 - Putative uncharacterized protein - Opitutus terrae (strain DSM 11246 / PB90-1) - 4 TMS

Putative holin of 120aas and 4 TMSs
  Example: Putative holin of Amphibacillus xylanus [Firmicutes]
  Protein: K0J6Q4 - Uncharacterized protein - Amphibacillus xylanus NBRC 15112 - 4 TMS

Putative holin of 128 aas and 4 TMSs
  Example: Putative holin of Gemella morbillorum [Firmicutes]
  Protein: E5V157 - Uncharacterized protein - Gemella morbillorum M424 - 4 TMS

Putative holin
  Example: Holin of Leptospira interrongans [Spirochaetes]
  Protein: Q8F0F1 - Putative uncharacterized protein - Leptospira interrogans serogroup Icterohaemorrhagiae serovar Lai (strain 56601) - 4 TMS

Putative holin of 129 aas and 4 TMSs.
  Example: Holin of Candidatus Wolfebacteria bacterium
  Protein: AKM77868 - AKM77868.1 hypothetical protein UX70_C0001G0131 - Candidatus Wolfebacteria bacterium GW2011_GWB1_47_1 - 4 TMS

Putative holin of 146 aas and 4 TMSs (Palmer et al. 2020).
  Example: Holin of Chloroflexi bacterium G233
  Protein: PFG72966.1 - putative membrane protein - Chloroflexi bacterium G233 - 4 TMS

Putative holin of 115 aas and 4 TMSs
  Example: Putative holin of Ammonifex degensii [Firmicutes]
  Protein: C9RBX1 - Putative uncharacterized protein - Ammonifex degensii (strain DSM 10501 / KC4) - 4 TMS

Putative holin of 117 aas and 4 TMSs
  Example: Putative holin of Paeibucillus mucilagiosus [Firmicutes]
  Protein: F8FEL2 - Putative uncharacterized protein - Paenibacillus mucilaginosus (strain KNP414) - 4 TMS

Putative holin with 122 aas and 4 TMSs. Shows limited sequence similiarity with 1.E.19.4.1.
  Example: Putative holin of Clostridium perfringens [Firmicutes]
  Protein: H7CZV2 - Putative uncharacterized protein - Clostridium perfringens F262 - 4 TMS

Uncharacterized protein of 161 aas and 4 TMSs.
  Example: UP of Pediococcus damnosus
  Protein: WP_046872318.1 - hypothetical protein - Pediococcus damnosus - 4 TMS

Largely hydrophilic protein with an N-terminal putative 4 TMS holin domain (720 aas). The large hydrophilic domain may be a Type I phosphodiesterase/nucleotide pyrophosphatase.
  Example: Puative holin fusion protein of Caldilinia aeophila [Chloroflexi]
  Protein: I0I4L7 - Uncharacterized protein - Caldilinea aerophila (strain DSM 14535 / JCM 11387 / NBRC 104270 / STL-6-O1) - 4 TMS

Phage holin family proteinof 141 aas and 4 TMSs.
  Example: Holin of Methanobrevibacter arboriphilus
  Substrates: molecule
  Protein: WP_042702473.1 - phage holin family protein - Methanobrevibacter arboriphilus - 4 TMS

Holin of 139 aas and 4 TMSs.
  Example: Holin of Cellulosimicrobium cellulans (Arthrobacter luteus)
  Protein: QUB99037.1 - phage holin family protein - Cellulosimicrobium cellulans - 4 TMS

This is The Mycobacterial 4 TMS Phage Holin (MP4 Holin) Family (TC 1.E.40).